(Gal)3 (LFuc)1 (Man)2 (Ino-P)1
KEGG glycan G11309

## Properties
  Mass: 956.9 (Ino-P)
  Composition: (Gal)3 (LFuc)1 (Man)2 (Ino-P)1

## Cross-references
  GlyTouCan: G41370LF
  JCGGDB: JCGG-STR015487

## References
  Jennemann R et al. Glycoinositolphosphosphingolipids (basidiolipids) of higher mushrooms. Eur J Biochem 268:1190-205 (2001) PMID:11231270
